Automatic matches of the figure's words to Homo sapiens gene names (unchecked): FAS, CD80, CD86, APC, LAG3

Caption: Mechanisms of Treg suppression. Contact-dependent mechanisms: Induction of apoptosis via engagement of cytotoxic T lymphocyte antigen-4 (CTLA-4) and programed cell death 1 (PD1), granzyme A/B, TNF-related apoptosis-inducing ligand (TRAIL), the Fas/Fas-ligand pathway, the galectin-9/T cell immunoglobulin and mucin domain-3 (TIM-3) pathway and through IL-2 deprivation. Interaction of CTLA-4 with its ligand CD80/86 on antigen presenting cells (APCs) delivers a negative signal that prevents T cell activation. Cell surface lymphocyte activation gene 3 (LAG-3) binds to MHC class II molecules preventing the maturation and the ability of APCs to activate effector T cells. Expression of membrane-bound active TGFβ-1. Disruption of metabolic pathways through the production of adenosine from the ectoenzymes CD39/CD73-mediated degradation of extracellular ATP to AMP. ATP-derived adenosine increases intracellular cAMP levels on Tregs that is transferred to T effector cells through gap junctions, leading to the upregulation of inducible cAMP early repressor (ICER) and in turn, the inhibition of nuclear factor of activated T-cells (NFAT) and IL-2 transcription. Contact-independent mechanisms: Anti-inflammatory cytokine production (IL-10, IL-35, and TGF-β) has been linked with inhibition of T cell activation in vivo. Transfer of micro ribonucleic acid (miRNA) through exosomes can silence specific genes in T effector cells, preventing proliferation and cytokine production.
Paper: Regulatory T Cells and Kidney Transplantation. Paloma Leticia Martin-Moreno, et al. Clin J Am Soc Nephrol. 2018 Nov 7;13(11):1760-1764. PMC6237070, Figure 1
Pathway figure: Treg suppression
